Organism: Homo sapiens
Source: DisGeNet, disease

Members (3):
COL4A3, COL4A5, MYH9

Category: Alport Syndrome, X-Linked